Regulator: NR4A1 (nuclear receptor subfamily 4 group A member 1)
Species: Homo sapiens
Database: CollecTRI2
Regulator class: DNA-binding transcription factor
Content: signed links from curated resources and from text mining of abstracts (ExTRI2); counts in brackets are statements of an increase or a decrease

Activated targets (191):
- RAB4A: ExTRI2; PMID 29635345
- INHA: ExTRI2, NTNU Curated (2 up, 0 down); PMID 23836374
- SDHB: ExTRI2; PMID 27221116
- MTA3: ExTRI2 (3 up, 0 down); PMID 35239504
- BIK (BCL2 interacting killer): ExTRI2; PMID 28249906
- FASLG: ExTRI2, TRRUST, GEREDB (12 up, 0 down); PMID 14563113, 11700033, 10745271, 8811058, 25576519, 8643610, 14657025, 12707336 and 4 more
- DUSP1: ExTRI2; PMID 21362629
- RNASE2 (ribonuclease A family member 2): ExTRI2 (6 up, 0 down); PMID 8910353, 9260042, 9599300
- IGF1: ExTRI2 (2 up, 0 down); PMID 25605333
- INSL3: ExTRI2, NTNU Curated (6 up, 0 down); PMID 16237153, 23028064, 31405452, 19416189, 26874000, 16467267, 35666805, 26647388 and 1 more
- HMOX1 (heme oxygenase 1): ExTRI2; PMID 32401747
- ACACA: ExTRI2; PMID 31813231
- CCND1: ExTRI2, NTNU Curated (5 up, 3 down); PMID 24047441, 29177689, 17167038, 33112831, 26440050, 18347178, 18006821, 9816285
- LIPE: ExTRI2; PMID 23342015
- CEBPB: ExTRI2; PMID 33421904
- CKM: ExTRI2 (2 up, 0 down); PMID 9020856
- INSR: ExTRI2; PMID 27322146
- PGF: ExTRI2 (5 up, 0 down); PMID 31312859, 34270446
- MPO: ExTRI2; PMID 31445702
- CSF1R: ExTRI2 (3 up, 0 down); PMID 28170411, 28267797, 30816678
- SOD1: ExTRI2; PMID 28342843
- IGF2: ExTRI2; PMID 23369183
- FOXO1: ExTRI2 (5 up, 0 down); PMID 27864345, 34720529, 27515096, 34906197
- GPHB5: ExTRI2; PMID 30391133
- ABHD17B: ExTRI2; PMID 36192599
- HDAC1: ExTRI2, GEREDB (2 up, 0 down); PMID 20438716
- TP53BP1: ExTRI2; PMID 32283863
- AR: ExTRI2, NTNU Curated (5 up, 0 down); PMID 22761936, 35454821, 38203649, 27285752
- BAK1: ExTRI2; PMID 28249906
- TXNDC5: ExTRI2 (2 up, 0 down); PMID 31462501, 26035713, 24515801, 27144436
- GADD45A: ExTRI2; PMID 23706118
- GDF15: ExTRI2; PMID 21362629
- BCL2: ExTRI2, GEREDB (6 up, 0 down); PMID 20660371, 26035713, 30248546, 14592536, 25682076, 29899843, 18835031, 28482577
- EGR1: ExTRI2; PMID 17189400
- RARB: ExTRI2 (4 up, 2 down); PMID 11979430, 9130711, 9343423
- ENO3: ExTRI2; PMID 22049082, 26310886
- GRIN2B: ExTRI2; PMID 27876882
- FAS: ExTRI2 (2 up, 0 down); PMID 11465095, 14991612
- PRL: ExTRI2, NTNU Curated (4 up, 0 down); PMID 21146499, 8380897
- PARP1: ExTRI2; PMID 7209519
- CPT1A: ExTRI2 (4 up, 0 down); PMID 22310716
- UBE2C: ExTRI2; PMID 32039034
- TNFRSF9: ExTRI2; PMID 22345564
- POMC: ExTRI2, GEREDB, NTNU Curated (26 up, 5 down); PMID 19321449, 8994186, 12970370, 11174853, 15701640, 9315653, 9496246, 27025408 and 17 more
- KHDC1: ExTRI2 (2 up, 0 down); PMID 14657025, 25576519
- TCL1A: ExTRI2; PMID 16835233
- IKBKE: ExTRI2; PMID 16339277
- IL4: ExTRI2; PMID 27272837
- FOXP1: GEREDB; PMID 18509529
- RASEF: ExTRI2; PMID 30546460
- CYP21A2 (cytochrome P450 family 21 subfamily A member 2): ExTRI2 (7 up, 0 down); PMID 8380897, 7623827, 19158234, 9322922
- TYMP: ExTRI2; PMID 22870098
- PROC: ExTRI2; PMID 26634653
- CAT: ExTRI2; PMID 7947689
- ANXA3: ExTRI2; PMID 27679973
- IKZF2: ExTRI2 (2 up, 0 down); PMID 22345564, 31527196
- GPT: ExTRI2; PMID 33942481
- IGKV7-3 (immunoglobulin kappa variable 7-3 (pseudogene)): ExTRI2; PMID 26929200
- NFKBIA: ExTRI2, GEREDB, NTNU Curated (7 up, 3 down); PMID 19213954, 35181992, 32401747
- HDAC9: GEREDB; PMID 18509529
- AKT1: ExTRI2 (3 up, 1 down); PMID 36566195, 23903894, 33537093, 35902547
- DCTN6 (dynactin subunit 6): ExTRI2; PMID 12234960
- GPX1: ExTRI2 (5 up, 0 down); PMID 29678743
- BCAS3: ExTRI2; PMID 16855396
- MYOG: ExTRI2; PMID 30981499
- JAG1: ExTRI2; PMID 30930165
- SYVN1: ExTRI2; PMID 37402127
- SMAD7: ExTRI2; PMID 35600274
- ABCG2: ExTRI2 (2 up, 0 down); PMID 34775385, 16785230
- BCL2L11: ExTRI2 (4 up, 0 down); PMID 25576519, 22345564, 28249906, 16673448
- GATA2: ExTRI2 (3 up, 0 down); PMID 30044048
- TAGLN: ExTRI2; PMID 26597820
- CDK5R1: ExTRI2; PMID 26788519
- ADAM8: ExTRI2; PMID 37568162
- TUBB3: ExTRI2; PMID 24014683
- GJA1: ExTRI2; PMID 18945812, 33088929
- DLL4 (delta like canonical Notch ligand 4): ExTRI2; PMID 30930165
- GNAS: ExTRI2; PMID 15713533
- IL10: ExTRI2; PMID 26241646, 36464708
- TYRP1: ExTRI2 (4 up, 0 down); PMID 23416839, 25240771
- WT1: ExTRI2 (3 up, 0 down); PMID 28342843
- HSD17B2: ExTRI2; PMID 11719525
- ITGB1: ExTRI2; PMID 28418095, 27864345, 26929200, 27811009
- CX3CR1: ExTRI2; PMID 26932821, 30816678
- EEF1A1: ExTRI2; PMID 37279952
- TSHB: ExTRI2 (4 up, 0 down); PMID 22792320, 28823847
- CARTPT: ExTRI2; PMID 31980629, 36130958
- THBD: ExTRI2 (4 up, 0 down); PMID 26634653
- BID: ExTRI2 (2 up, 0 down); PMID 25232032, 25576519, 28249906
- CLDN1: ExTRI2; PMID 24744301
- FBXW7: ExTRI2; PMID 21134077
- IDH3G: ExTRI2; PMID 27221116
- SMIM22: ExTRI2; PMID 29765154
- MAP1LC3A: ExTRI2; PMID 31626786
- DUSP16: ExTRI2 (5 up, 0 down); PMID 34088892
- FOXP3: GEREDB; PMID 18509529
- INF2: ExTRI2; PMID 30298449
- EGR3: ExTRI2 (2 up, 0 down); PMID 36940084, 17189400
- ATF3: ExTRI2 (2 up, 0 down); PMID 21362629, 27679973
- PGR: ExTRI2; PMID 30841783, 34371382
- BIRC2: ExTRI2; PMID 16082387
- VEGFA: ExTRI2 (4 up, 1 down); PMID 20847229, 31217631, 32070401, 26623059
- A2M: ExTRI2; PMID 25809189
- UCP3: ExTRI2; PMID 19819977, 21048074, 10329410
- RLN3: ExTRI2 (5 up, 0 down); PMID 30006349
- TNFSF11 (TNF superfamily member 11): ExTRI2; PMID 23369183
- APOA5 (apolipoprotein A5): ExTRI2, NTNU Curated (4 up, 0 down); PMID 20059973
- PGAM5 (PGAM family member 5, mitochondrial serine/threonine protein phosphatase): ExTRI2; PMID 35222801
- TNFRSF4: ExTRI2; PMID 38110410
- GPR65: ExTRI2; PMID 25576519
- CXCR4: ExTRI2; PMID 37890573
- BBC3: ExTRI2; PMID 28249906
- NFATC2IP: ExTRI2; PMID 37279952
- SLC2A4 (solute carrier family 2 member 4): ExTRI2 (4 up, 0 down); PMID 19741162, 35902547, 20217038, 29635345
- HSD3B2: ExTRI2, TRRUST, SIGNOR, GEREDB, DoRothEA_A (18 up, 0 down); PMID 15666793, 15208301, 20083153, 23874725, 15615861, 15498889, 19158234, 26465200 and 4 more
- FGF21: ExTRI2, NTNU Curated (12 up, 0 down); PMID 24885573, 29247651, 34449315, 35363898, 26741352
- STAR: ExTRI2, TRRUST, DoRothEA_A (17 up, 1 down); PMID 20083153, 20472563, 18987158, 18596066, 21726595, 7208974, 26647388, 26413123 and 10 more
- EGFR: ExTRI2 (3 up, 0 down); PMID 26035713, 34720529, 24744301, 17311890, 31670920, 22072864
- BECN1: ExTRI2 (2 up, 0 down); PMID 35902547, 27679973
- ESR1: ExTRI2 (3 up, 0 down); PMID 36697070, 37279952, 33112831, 34371382
- CLDN3: ExTRI2; PMID 32203112
- CREB3L1: ExTRI2; PMID 29311806
- BPIFA2: ExTRI2; PMID 28775000
- HSD3B1: ExTRI2 (6 up, 1 down); PMID 24531914, 25092869, 20472563, 27439492, 26096451, 38007088
- CRH: ExTRI2; PMID 21824204
- CYP11B2: ExTRI2 (9 up, 0 down); PMID 15292355, 15666793, 20097716, 19158234, 14645496, 24333837, 28904869, 18171693 and 4 more
- CYP11A1 (cytochrome P450 family 11 subfamily A member 1): ExTRI2, TRRUST, GEREDB (6 up, 0 down); PMID 20083153, 33378407, 7208974, 38007088
- FOS: ExTRI2; PMID 34624217, 14603264, 17189400
- GPAM (glycerol-3-phosphate acyltransferase, mitochondrial): ExTRI2; PMID 31813231
- E2F1: ExTRI2, TRRUST, TFactS, NTNU Curated, DoRothEA_A (11 up, 0 down); PMID 12947120, 24706823, 15459248
- SERPINA3 (serpin family A member 3): ExTRI2 (2 up, 0 down); PMID 18248459, 28412351
- EHMT2: ExTRI2 (3 up, 0 down); PMID 33277444, 37808182, 34906197
- CBLB: ExTRI2 (6 up, 0 down); PMID 33124187, 34088892, 26173181
- SYK: ExTRI2; PMID 30565708
- TOX2: ExTRI2; PMID 37847301
- FSHB: ExTRI2; PMID 21986493
- PINK1 (PTEN induced kinase 1): ExTRI2; PMID 27679973
- SLC17A5: ExTRI2; PMID 33942481
- ZNF461: ExTRI2, NTNU Curated (4 up, 0 down); PMID 16595694, 31836675, 19822197
- ALDOC: ExTRI2, GEREDB; PMID 9173889
- CCNE1: NTNU Curated; PMID 24706823
- CNTFR: ExTRI2; PMID 9798727
- CDKN1A: ExTRI2, HTRI, NTNU Curated (9 up, 0 down); PMID 19584258, 26768365, 20023005, 23903894, 21362629
- PPP3CA: ExTRI2 (3 up, 0 down); PMID 33942481
- MRC1: ExTRI2; PMID 26113803
- NR4A2: ExTRI2 (6 up, 2 down); PMID 7623827, 15716272, 23416839, 15485875, 11159837, 21239615, 16765661
- AXIN2: ExTRI2; PMID 24584437
- MIR200A: ExTRI2; PMID 26045795
- CYP17A1: ExTRI2, TRRUST, NTNU Curated, DoRothEA_A (10 up, 0 down); PMID 20083153, 20472563, 21726595, 33378407, 15767781, 30321752, 33763129, 31405452 and 3 more
- VEGFC: ExTRI2; PMID 34270446
- JUNB: ExTRI2; PMID 33421904
- MERTK: ExTRI2; PMID 28860151
- ID4: ExTRI2; PMID 30066902
- LEF1: ExTRI2 (2 up, 0 down); PMID 35110542
- CEACAM3: ExTRI2; PMID 34082362
- TNFSF10: ExTRI2 (7 up, 0 down); PMID 16673448, 20023005, 14657025, 25576519, 15871945, 17234778, 28249906
- OCLN: ExTRI2 (2 up, 1 down); PMID 24166953, 24744301, 32203112
- STAT1: ExTRI2; PMID 25576519
- SQSTM1: ExTRI2; PMID 37249285
- PDGFRB: ExTRI2; PMID 8859356
- BACE1: ExTRI2; PMID 30591936
- KAT5: GEREDB; PMID 18509529
- ALPL (alkaline phosphatase, biomineralization associated): ExTRI2; PMID 37222456
- HIF1A: ExTRI2 (5 up, 2 down); PMID 15385570, 17146432, 33245358, 30111591, 18305400, 36222569
- IARS1: ExTRI2; PMID 35902547
- GDNF: ExTRI2; PMID 21726557
- SCD: ExTRI2; PMID 33271455
- MTOR (mechanistic target of rapamycin kinase): ExTRI2 (2 up, 0 down); PMID 27144436, 31053403
- PAX3: ExTRI2 (5 up, 0 down); PMID 27864345, 34720529, 34906197
- MIR222: ExTRI2; PMID 28382093
- TNFAIP3: ExTRI2 (3 up, 0 down); PMID 28977843
- TOX: ExTRI2; PMID 36100367, 37847301
- MDM4: ExTRI2; PMID 33663585
- MYOD1: ExTRI2; PMID 30981499
- KITLG: ExTRI2 (2 up, 0 down); PMID 22761936
- SMN1: ExTRI2; PMID 38142558
- HOXA10: ExTRI2; PMID 31574241
- FOXA1: ExTRI2; PMID 21984487
- GSK3B: ExTRI2; PMID 38158109
- GFPT2: ExTRI2 (4 up, 0 down); PMID 30254013
- MIR141: ExTRI2; PMID 26045795
- TFEB: ExTRI2; PMID 30578827
- ATP2C2: ExTRI2; PMID 35063802
- EGR2: ExTRI2; PMID 17189400
- PFKM: GEREDB; PMID 17550977
- BGLAP: ExTRI2; PMID 16765661
- ASPN: ExTRI2; PMID 26327350
- SERPINE1: ExTRI2, TRRUST, NTNU Curated (2 up, 1 down); PMID 12506026, 16945123, 34109683
- CTLA4 (cytotoxic T-lymphocyte associated protein 4): ExTRI2; PMID 33462137
- IL1R1: ExTRI2; PMID 8576422
- NCAPH: ExTRI2; PMID 33009967

Repressed targets (145):
- FIS1 (fission, mitochondrial 1): ExTRI2 (0 up, 2 down); PMID 35661620
- IRS1 (insulin receptor substrate 1): ExTRI2; PMID 35902547
- HSPA5 (heat shock protein family A (Hsp70) member 5): ExTRI2; PMID 24515801
- RNF7 (ring finger protein 7): ExTRI2, TRRUST (0 up, 2 down); PMID 22159226
- IDH1 (isocitrate dehydrogenase (NADP(+)) 1): ExTRI2 (1 up, 2 down); PMID 31462501, 26035713, 30134173, 27144436, 36653355
- CXCL12 (C-X-C motif chemokine ligand 12): ExTRI2; PMID 26932821
- MSTN (myostatin): ExTRI2; PMID 25605333
- LAMP2 (lysosome associated membrane protein 2): ExTRI2; PMID 31626786
- ITGAX (integrin subunit alpha X): ExTRI2; PMID 37858232
- RIOK1 (RIO kinase 1): ExTRI2 (0 up, 2 down); PMID 32599985
- IKBKB (inhibitor of nuclear factor kappa B kinase subunit beta): ExTRI2; PMID 35181992
- MAPK1 (mitogen-activated protein kinase 1): ExTRI2; PMID 31541002
- VCAM1 (vascular cell adhesion molecule 1): ExTRI2; PMID 19213954
- MMP1 (matrix metallopeptidase 1): GEREDB; PMID 20189954
- NLRP3 (NLR family pyrin domain containing 3): ExTRI2 (0 up, 2 down); PMID 35464766, 34923769
- CCL2 (C-C motif chemokine ligand 2): ExTRI2, GEREDB (0 up, 5 down); PMID 16873729, 26241646, 20381497, 32401747, 26396259
- FOXA2 (forkhead box A2): ExTRI2 (0 up, 4 down); PMID 22877565
- NR1D1 (nuclear receptor subfamily 1 group D member 1): ExTRI2; PMID 26556724, 31059511
- ITGAM (integrin subunit alpha M): ExTRI2; PMID 16873729
- HOXB9 (homeobox B9): ExTRI2; PMID 22396001
- ATG7 (autophagy related 7): ExTRI2 (1 up, 1 down); PMID 35752079
- OBSL1 (obscurin like cytoskeletal adaptor 1): ExTRI2; PMID 37279952
- TRIM63 (tripartite motif containing 63): ExTRI2 (0 up, 2 down); PMID 25605333, 37402127
- SPP1 (secreted phosphoprotein 1): ExTRI2; PMID 29949664
- PCNA (proliferating cell nuclear antigen): ExTRI2, NTNU Curated (1 up, 2 down); PMID 24047441, 26768365
- APOM (apolipoprotein M): ExTRI2 (0 up, 2 down); PMID 22877565
- ABCG5 (ATP binding cassette subfamily G member 5): ExTRI2; PMID 18086558
- ID1 (inhibitor of DNA binding 1): ExTRI2 (2 up, 3 down); PMID 33990575, 18048329
- ISYNA1 (inositol-3-phosphate synthase 1): ExTRI2 (0 up, 2 down); PMID 32258036
- IL6 (interleukin 6): ExTRI2, GEREDB (3 up, 9 down); PMID 16873729, 36210716, 25199433, 35181992, 26396259, 30905540, 30224829, 32401747 and 4 more
- IGKV4-1 (immunoglobulin kappa variable 4-1): ExTRI2; PMID 30391133
- TLR4 (toll like receptor 4): ExTRI2 (0 up, 2 down); PMID 37527595, 22194622
- IL24 (interleukin 24): ExTRI2 (0 up, 2 down); PMID 31462501
- CDH5 (cadherin 5): ExTRI2 (2 up, 1 down); PMID 31461311, 24166953
- CXCL9 (C-X-C motif chemokine ligand 9): ExTRI2; PMID 35091454
- FOXO3 (forkhead box O3): ExTRI2; PMID 25605333
- MMP3 (matrix metallopeptidase 3): ExTRI2 (0 up, 2 down); PMID 32258036
- ABCG8 (ATP binding cassette subfamily G member 8): ExTRI2; PMID 18086558
- TP53 (tumor protein p53): ExTRI2 (6 up, 6 down); PMID 30044048, 21659476, 35516982, 17139261, 27144436, 10745271, 22081070
- NPY1R (neuropeptide Y receptor Y1): ExTRI2; PMID 29850786
- APOA1 (apolipoprotein A1): ExTRI2; PMID 36644143
- CXCL1 (C-X-C motif chemokine ligand 1): ExTRI2; PMID 26241646
- UCP1 (uncoupling protein 1): ExTRI2, GEREDB (0 up, 3 down); PMID 16219868
- IRF4 (interferon regulatory factor 4): ExTRI2 (0 up, 4 down); PMID 26363057
- GATA4 (GATA binding protein 4): ExTRI2; PMID 26195821
- FSCN1 (fascin actin-bundling protein 1): ExTRI2 (0 up, 2 down); PMID 10970687
- HOXD3 (homeobox D3): ExTRI2; PMID 22935821
- BATF (basic leucine zipper ATF-like transcription factor): ExTRI2; PMID 32868928
- EDN1 (endothelin 1): ExTRI2 (0 up, 10 down); PMID 27765761, 25284689
- CASP8 (caspase 8): ExTRI2; PMID 25330024
- CRMP1 (collapsin response mediator protein 1): ExTRI2 (0 up, 2 down); PMID 35661620
- CCNA2 (cyclin A2): ExTRI2, TRRUST (0 up, 3 down); PMID 12842839, 31446607
- CASP3 (caspase 3): ExTRI2 (2 up, 5 down); PMID 37501511, 26768365, 26157144, 19912993, 28342843
- APOBEC3B (apolipoprotein B mRNA editing enzyme catalytic subunit 3B): ExTRI2; PMID 27977754
- DNMT1 (DNA methyltransferase 1): ExTRI2; PMID 27322146
- RELA (RELA proto-oncogene, NF-kB subunit): ExTRI2 (1 up, 1 down); PMID 36210716, 36422840, 32401747
- CDH1 (cadherin 1): ExTRI2 (1 up, 1 down); PMID 25064356, 35600274
- FBXO32 (F-box protein 32): ExTRI2 (0 up, 2 down); PMID 25605333, 37402127
- CTNNB1 (catenin beta 1): ExTRI2 (7 up, 6 down); PMID 26597820, 30106181, 31461311, 24166953, 28674186, 21986938, 24423919, 29286921 and 1 more
- ERBB2 (erb-b2 receptor tyrosine kinase 2): ExTRI2 (2 up, 2 down); PMID 36586066, 37279952, 10550311, 37897865, 34371382, 35842479, 35307014, 37066270 and 1 more
- PPARG (peroxisome proliferator activated receptor gamma): ExTRI2 (1 up, 6 down); PMID 23250487, 29556076, 36936920, 30044048, 15163543, 25264079
- CASP1 (caspase 1): ExTRI2 (0 up, 3 down); PMID 33971110
- SLC2A1 (solute carrier family 2 member 1): ExTRI2; PMID 35902547
- FN1 (fibronectin 1): ExTRI2 (1 up, 1 down); PMID 37161357, 35600274
- FASN (fatty acid synthase): ExTRI2 (1 up, 1 down); PMID 31813231, 30044048, 18086558
- CXCL10 (C-X-C motif chemokine ligand 10): ExTRI2; PMID 34504204
- PCK1 (phosphoenolpyruvate carboxykinase 1): ExTRI2 (0 up, 3 down); PMID 26556724
- DACT1 (dishevelled binding antagonist of beta catenin 1): ExTRI2; PMID 37683828
- MAPK8 (mitogen-activated protein kinase 8): ExTRI2 (0 up, 3 down); PMID 34088892, 33124187
- COL1A2 (collagen type I alpha 2 chain): ExTRI2; PMID 35600274
- COL1A1 (collagen type I alpha 1 chain): ExTRI2 (0 up, 3 down); PMID 28581197, 35600274, 34109683
- ACTA2 (actin alpha 2, smooth muscle): ExTRI2 (0 up, 2 down); PMID 34972249, 37527595
- BCL2L1 (BCL2 like 1): ExTRI2; PMID 25307349, 14592536
- TGFB1 (transforming growth factor beta 1): ExTRI2 (4 up, 2 down); PMID 33942481, 28581197, 34699643, 35600274
- FOSB (FosB proto-oncogene, AP-1 transcription factor subunit): ExTRI2 (1 up, 1 down); PMID 17189400, 23536182
- GZMB (granzyme B): ExTRI2; PMID 37847301
- MCM2 (minichromosome maintenance complex component 2): ExTRI2; PMID 31446607
- BIRC5 (baculoviral IAP repeat containing 5): ExTRI2, NTNU Curated (2 up, 1 down); PMID 20660371, 26157144, 27499907
- LGALS9 (galectin 9): ExTRI2; PMID 37568625
- NR3C1 (nuclear receptor subfamily 3 group C member 1): SIGNOR (0 up, 3 down); PMID 15591535
- SLC16A1 (solute carrier family 16 member 1): ExTRI2; PMID 29775610
- BABAM2 (BRISC and BRCA1 A complex member 2): TRRUST; PMID 22159226
- NPY (neuropeptide Y): ExTRI2 (0 up, 4 down); PMID 29850786
- ITGB4 (integrin subunit beta 4): ExTRI2 (1 up, 1 down); PMID 25326539, 30391133
- MFN2 (mitofusin 2): ExTRI2 (0 up, 2 down); PMID 30136162, 35661620
- PRMT1 (protein arginine methyltransferase 1): ExTRI2 (0 up, 2 down); PMID 19095693
- MAP2K4 (mitogen-activated protein kinase kinase 4): ExTRI2; PMID 33124187
- IDO1 (indoleamine 2,3-dioxygenase 1): ExTRI2; PMID 26113803, 29037255
- LDLR (low density lipoprotein receptor): ExTRI2 (0 up, 3 down); PMID 22470048, 18086558
- IFNG (interferon gamma): ExTRI2 (0 up, 3 down); PMID 32919804, 37847301, 22194623, 36464708
- FABP5 (fatty acid binding protein 5): ExTRI2 (1 up, 1 down); PMID 36788730
- MDM2 (MDM2 proto-oncogene): ExTRI2, TRRUST, GEREDB, DoRothEA_A (1 up, 11 down); PMID 17139261, 15385570, 36883265, 38008232, 34804982
- PTEN (phosphatase and tensin homolog): ExTRI2; PMID 37402127
- OLR1 (oxidized low density lipoprotein receptor 1): ExTRI2 (0 up, 2 down); PMID 34325521
- ICAM1 (intercellular adhesion molecule 1): ExTRI2 (1 up, 1 down); PMID 31445702, 19213954
- EP300 (EP300 lysine acetyltransferase): ExTRI2 (1 up, 2 down); PMID 17962304, 20438716
- PTGS2 (prostaglandin-endoperoxide synthase 2): ExTRI2 (1 up, 4 down); PMID 20381497, 32258036, 31805776, 27889907
- MMP2 (matrix metallopeptidase 2): ExTRI2, TRRUST (1 up, 2 down); PMID 22551568, 20189954, 25809189
- IL1B (interleukin 1 beta): ExTRI2, GEREDB (1 up, 10 down); PMID 16873729, 27889907, 37382273, 34923769, 33942481, 31907354, 32203112, 36370518 and 1 more
- MUC5AC (mucin 5AC, oligomeric mucus/gel-forming): ExTRI2; PMID 26170382
- SESN2 (sestrin 2): ExTRI2 (1 up, 1 down); PMID 20023005, 27144436
- ACTA1 (actin alpha 1, skeletal muscle): ExTRI2; PMID 35186975
- CIDEA (cell death inducing DFFA like effector a): ExTRI2; PMID 23342015
- TJP1 (tight junction protein 1): ExTRI2; PMID 24166953
- SNAI1 (snail family transcriptional repressor 1): ExTRI2 (0 up, 2 down); PMID 29594945
- NR4A3 (nuclear receptor subfamily 4 group A member 3): ExTRI2, GEREDB (1 up, 1 down); PMID 18071346, 16901967, 21239615, 14603264
- G6PC1 (glucose-6-phosphatase catalytic subunit 1): ExTRI2 (1 up, 4 down); PMID 24647738, 26556724
- OPA1 (OPA1 mitochondrial dynamin like GTPase): ExTRI2 (0 up, 2 down); PMID 37249897
- CYP19A1 (cytochrome P450 family 19 subfamily A member 1): ExTRI2, GEREDB (1 up, 7 down); PMID 15486232, 17574328, 19822197, 19022561
- TNF (tumor necrosis factor): ExTRI2, TRRUST (2 up, 22 down); PMID 19213954, 37490433, 37486903, 26241646, 20381497, 27889907, 37382273, 36370518 and 8 more
- MMP9 (matrix metallopeptidase 9): ExTRI2, GEREDB (2 up, 9 down); PMID 20189954, 25064356, 32258036, 29594945, 34325521, 26932821, 25809189
- TIMP2 (TIMP metallopeptidase inhibitor 2): ExTRI2, TRRUST (2 up, 2 down); PMID 22551568
- CCL3 (C-C motif chemokine ligand 3): ExTRI2, GEREDB (0 up, 2 down); PMID 16873729, 26241646
- BAX (BCL2 associated X, apoptosis regulator): ExTRI2 (1 up, 1 down); PMID 15016657, 14592536, 10745271
- HMGCR (3-hydroxy-3-methylglutaryl-CoA reductase): ExTRI2 (0 up, 3 down); PMID 22470048
- TRAF6 (TNF receptor associated factor 6): ExTRI2 (0 up, 2 down); PMID 26137154
- GLS (glutaminase): ExTRI2; PMID 37263753
- ATF4 (activating transcription factor 4): ExTRI2; PMID 24515801
- VIM (vimentin): ExTRI2 (0 up, 2 down); PMID 35600274, 35186975
- CLDN5 (claudin 5): ExTRI2; PMID 24166953, 27873103
- CDKN1B (cyclin dependent kinase inhibitor 1B): ExTRI2, TRRUST, GEREDB (3 up, 3 down); PMID 12842839, 12234960, 12624637, 10745271
- MMP13 (matrix metallopeptidase 13): ExTRI2 (0 up, 3 down); PMID 32258036, 20189954
- DDIT3 (DNA damage inducible transcript 3): ExTRI2 (1 up, 3 down); PMID 26157144, 23660295, 24515801
- KHDRBS1 (KH RNA binding domain containing, signal transduction associated 1): ExTRI2; PMID 27679973
- CD274 (CD274 molecule): ExTRI2 (4 up, 2 down); PMID 31911554, 32907369, 37847301, 30753274, 35053471
- RAC1 (Rac family small GTPase 1): ExTRI2; PMID 26932821
- JUN (Jun proto-oncogene, AP-1 transcription factor subunit): ExTRI2 (1 up, 2 down); PMID 35370650, 25284689, 33421904
- INS (insulin): ExTRI2 (0 up, 3 down); PMID 22301783, 24396871, 24512852
- CYP27A1 (cytochrome P450 family 27 subfamily A member 1): ExTRI2; PMID 33176848
- STAT3 (signal transducer and activator of transcription 3): ExTRI2; PMID 36210716, 25307349
- FABP4 (fatty acid binding protein 4): ExTRI2; PMID 23250487, 33087562
- PIM1 (Pim-1 proto-oncogene, serine/threonine kinase): ExTRI2; PMID 24047441
- ADAM10 (ADAM metallopeptidase domain 10): ExTRI2; PMID 30591936
- SIRT1 (sirtuin 1): ExTRI2; PMID 36883265
- ENO1 (enolase 1): ExTRI2 (1 up, 1 down); PMID 35577178
- G0S2 (G0/G1 switch 2): ExTRI2 (0 up, 3 down); PMID 23250487, 29556076, 35351974
- CHAC1 (ChaC glutathione specific gamma-glutamylcyclotransferase 1): ExTRI2; PMID 22108517
- GRK3 (G protein-coupled receptor kinase 3): ExTRI2; PMID 15713533
- MYC (MYC proto-oncogene, bHLH transcription factor): ExTRI2 (3 up, 3 down); PMID 25307349, 32868928, 30843188, 32071334, 28490465, 32423453
- NFATC3 (nuclear factor of activated T cells 3): ExTRI2; PMID 26195821
- SREBF1 (sterol regulatory element binding transcription factor 1): ExTRI2, GEREDB (1 up, 6 down); PMID 18086558, 31813231, 30044048
- IL2 (interleukin 2): ExTRI2, NTNU Curated (1 up, 4 down); PMID 15466594, 32919804
- CXCL8 (C-X-C motif chemokine ligand 8): ExTRI2 (1 up, 3 down); PMID 26241646, 25199433, 36370518, 16873729
- RUNX3 (RUNX family transcription factor 3): ExTRI2 (0 up, 5 down); PMID 25762306, 37971565
- NCOR1 (nuclear receptor corepressor 1): ExTRI2; PMID 30485330

Targets with no sign in the literature, given a positive sign by the database's default rules (57):
- ADIPOQ (adiponectin, C1Q and collagen domain containing): ExTRI2; PMID 23250487
- ANXA1 (annexin A1): ExTRI2; PMID 22323911
- APOE (apolipoprotein E): ExTRI2; PMID 24744301
- ARHGEF9 (Cdc42 guanine nucleotide exchange factor 9): ExTRI2; PMID 24359616
- BCL2L10 (BCL2 like 10): ExTRI2; PMID 17227826, 18626112
- BIRC3 (baculoviral IAP repeat containing 3): ExTRI2; PMID 27654514
- CCND2 (cyclin D2): ExTRI2; PMID 22002310, 25232032
- CD200R1 (CD200 receptor 1): ExTRI2; PMID 36100367
- CD36 (CD36 molecule (CD36 blood group)): ExTRI2; PMID 19819977, 21048074
- CDK12 (cyclin dependent kinase 12): ExTRI2; PMID 31209793
- CDK4 (cyclin dependent kinase 4): ExTRI2; PMID 25232032
- CEBPA (CCAAT enhancer binding protein alpha): ExTRI2; PMID 29343483
- DICER1 (dicer 1, ribonuclease III): ExTRI2; PMID 36612021
- FGF19 (fibroblast growth factor 19): ExTRI2; PMID 18179175
- FOLH1 (folate hydrolase 1): ExTRI2; PMID 36621073
- FRS2 (fibroblast growth factor receptor substrate 2): ExTRI2; PMID 27533459
- GNRHR (gonadotropin releasing hormone receptor): ExTRI2; PMID 12697703
- GPC3 (glypican 3): ExTRI2; PMID 11731411
- GPER1 (G protein-coupled estrogen receptor 1): ExTRI2; PMID 30478785
- GRN (granulin precursor): ExTRI2; PMID 22761921
- HK2 (hexokinase 2): ExTRI2; PMID 32610475
- IKZF3 (IKAROS family zinc finger 3): ExTRI2; PMID 31209793
- IL17A (interleukin 17A): ExTRI2; PMID 36464708
- ITGA1 (integrin subunit alpha 1): ExTRI2; PMID 30391133
- KLK11 (kallikrein related peptidase 11): ExTRI2; PMID 34697154
- LASP1 (LIM and SH3 protein 1): ExTRI2; PMID 31209793
- LAYN (layilin): ExTRI2; PMID 36260222
- LINC00665 (long independently transcribed non-coding RNA 665): ExTRI2; PMID 33738251
- MAP3K1 (mitogen-activated protein kinase kinase kinase 1): ExTRI2; PMID 37166744
- MAP4K5 (mitogen-activated protein kinase kinase kinase kinase 5): ExTRI2; PMID 25232032
- MCU (mitochondrial calcium uniporter): ExTRI2; PMID 36702427
- MFF (mitochondrial fission factor): ExTRI2; PMID 30077998
- MIRLET7A1 (microRNA let-7a-1): ExTRI2; PMID 37356602
- MKI67 (marker of proliferation Ki-67): ExTRI2; PMID 34371382
- MLLT6 (MLLT6, PHD finger containing): ExTRI2; PMID 31209793
- MYBL2 (MYB proto-oncogene like 2): ExTRI2; PMID 27499907
- NANOG (Nanog homeobox): ExTRI2; PMID 23043761
- NEDD4 (NEDD4 E3 ubiquitin protein ligase): ExTRI2; PMID 36672488
- NUP155 (nucleoporin 155): ExTRI2; PMID 31727981
- PGRMC1 (progesterone receptor membrane component 1): ExTRI2; PMID 32660617
- PIK3CA (phosphatidylinositol-4,5-bisphosphate 3-kinase catalytic subunit alpha): ExTRI2; PMID 33537093, 33842357
- POU5F1 (POU class 5 homeobox 1): ExTRI2; PMID 28422735
- PSPC1 (paraspeckle component 1): ExTRI2; PMID 34699643
- RBBP8 (RB binding protein 8, endonuclease): ExTRI2; PMID 25232032
- RPS6KB1 (ribosomal protein S6 kinase B1): ExTRI2; PMID 21184268
- S100A9 (S100 calcium binding protein A9): ExTRI2; PMID 36977670
- SCX (scleraxis bHLH transcription factor): ExTRI2; PMID 35904935
- SPOCK1 (SPARC (osteonectin), cwcv and kazal like domains proteoglycan 1): ExTRI2; PMID 24359616
- STAT5A (signal transducer and activator of transcription 5A): ExTRI2; PMID 25232032
- STK11 (serine/threonine kinase 11): ExTRI2; PMID 35311465, 22983157
- TH (tyrosine hydroxylase): ExTRI2; PMID 30536670, 16252282, 17890097
- TLL1 (tolloid like 1): ExTRI2; PMID 18945812
- TNMD (tenomodulin): ExTRI2; PMID 35904935
- TREML4 (triggering receptor expressed on myeloid cells like 4): ExTRI2; PMID 36264674
- YAP1 (Yes1 associated transcriptional regulator): ExTRI2; PMID 36291755
- YWHAZ (tyrosine 3-monooxygenase/tryptophan 5-monooxygenase activation protein zeta): ExTRI2; PMID 23271328
- ZEB1 (zinc finger E-box binding homeobox 1): ExTRI2; PMID 33839408
